spinosyn A biosynthesis

10 reactions in ModelSEED biochemistry, ordered through shared intermediates.

1. spinosyn cyclic macrolactone synthase (rxn40913): 11 NADPH + 22 H+ + 9 Malonyl-CoA => 5 H2O + 11 NADP + 11 CoA + 11 CO2 + (3E,5E,7E,10R,12R,13E,16R,17R,18S,22S)-22-ethyl-10,12,16,18-tetrahydroxy-17-methyl-1-oxacyclodocosa-3,5,7,13-tetraen-2-one
2. unnamed reaction (rxn43342): FAD + (3E,5E,7E,10R,12R,13E,16R,17R,18S,22S)-22-ethyl-10,12,16,18-tetrahydroxy-17-methyl-1-oxacyclodocosa-3,5,7,13-tetraen-2-one <=> FADH2 + (3E,5E,7E,10R,12R,13E,17R,18S,22S)-22-ethyl-10,12,18-trihydroxy-17-methyl-1-oxacyclodocosa-3,5,7,13-tetraene-2,16-dione
3. unnamed reaction (rxn45600): (3E,5E,7E,10R,12R,13E,17R,18S,22S)-22-ethyl-10,12,18-trihydroxy-17-methyl-1-oxacyclodocosa-3,5,7,13-tetraene-2,16-dione => H2O + (3E,5E,7E,10R,12Z,14E,17R,18S,22S)-22-ethyl-10,18-dihydroxy-17-methyl-1-oxacyclodocosa-3,5,7,12,14-pentaene-2,16-dione
4. unnamed reaction (rxn47603): (3E,5E,7E,10R,12Z,14E,17R,18S,22S)-22-ethyl-10,18-dihydroxy-17-methyl-1-oxacyclodocosa-3,5,7,12,14-pentaene-2,16-dione => (2R,3aS,5aS,10S,14S,15R,18aS,18bR)-10-ethyl-2,14-dihydroxy-15-methyl-1H,2H,3H,3aH,5aH,8H,10H,11H,12H,13H,14H,15H,16H,18aH,18bH-indeno[5,4-e]oxacyclopentadecane-8,16-dione
5. unnamed reaction (rxn41766): dTDP-rhamnose + (2R,3aS,5aS,10S,14S,15R,18aS,18bR)-10-ethyl-2,14-dihydroxy-15-methyl-1H,2H,3H,3aH,5aH,8H,10H,11H,12H,13H,14H,15H,16H,18aH,18bH-indeno[5,4-e]oxacyclopentadecane-8,16-dione <=> H+ + dTDP + (2R,3aS,5aS,10S,14S,15R,18aS,18bR)-10-ethyl-14-hydroxy-15-methyl-2-{[(3R,4R,5R,6S)-3,4,5-trihydroxy-6-methyloxan-2-yl]oxy}-1H,2H,3H,3aH,5aH,8H,10H,11H,12H,13H,14H,15H,16H,18aH,18bH-indeno[5,4-e]oxacyclopentadecane-8,16-dione. dG'0 -4.0 +/- 0.7 kcal/mol (eQuilibrator)
6. spinosyn rhamnosyl tetracyclic macrolactone synthase (rxn43795): (2R,3aS,5aS,10S,14S,15R,18aS,18bR)-10-ethyl-14-hydroxy-15-methyl-2-{[(3R,4R,5R,6S)-3,4,5-trihydroxy-6-methyloxan-2-yl]oxy}-1H,2H,3H,3aH,5aH,8H,10H,11H,12H,13H,14H,15H,16H,18aH,18bH-indeno[5,4-e]oxacyclopentadecane-8,16-dione => (2R,3aS,5aR,5bS,9S,13S,14R,16aS,16bR)-9-ethyl-13-hydroxy-14-methyl-2-{[(3R,4R,5R,6S)-3,4,5-trihydroxy-6-methyloxan-2-yl]oxy}-1H,2H,3H,3aH,5aH,5bH,6H,7H,9H,10H,11H,12H,13H,14H,15H,16aH,16bH-as-indaceno[3,2-d]oxacyclododecane-7,15-dione
7. spinosyn 2'-O-methyltransferase (rxn41561): S-Adenosyl-L-methionine + (2R,3aS,5aR,5bS,9S,13S,14R,16aS,16bR)-9-ethyl-13-hydroxy-14-methyl-2-{[(3R,4R,5R,6S)-3,4,5-trihydroxy-6-methyloxan-2-yl]oxy}-1H,2H,3H,3aH,5aH,5bH,6H,7H,9H,10H,11H,12H,13H,14H,15H,16aH,16bH-as-indaceno[3,2-d]oxacyclododecane-7,15-dione <=> S-Adenosyl-homocysteine + H+ + (2R,3aS,5aR,5bS,9S,13S,14R,16aS,16bR)-2- {[(3R,4R,5R,6S)-4,5-dihydroxy-3-methoxy-6-methyloxan-2-yl]oxy}-9-ethyl-13-hydroxy-14-methyl-1H,2H,3H,3aH,5aH,5bH,6H,7H,9H,10H,11H,12H,13H,14H,15H,16aH,16bH-as-indaceno[3,2-d]oxacyclododecane-7,15-dione
8. spinosyn 3'-O-methyltransferase (rxn42896): S-Adenosyl-L-methionine + (2R,3aS,5aR,5bS,9S,13S,14R,16aS,16bR)-2- {[(3R,4R,5R,6S)-4,5-dihydroxy-3-methoxy-6-methyloxan-2-yl]oxy}-9-ethyl-13-hydroxy-14-methyl-1H,2H,3H,3aH,5aH,5bH,6H,7H,9H,10H,11H,12H,13H,14H,15H,16aH,16bH-as-indaceno[3,2-d]oxacyclododecane-7,15-dione <=> S-Adenosyl-homocysteine + H+ + (2R,3aS,5aR,5bS,9S,13S,14R,16aS,16bR)-9-ethyl-13-hydroxy-2-{[(3R,4R,5S,6S)-5-hydroxy-3,4-dimethoxy-6-methyloxan-2-yl]oxy}-14-methyl-1H,2H,3H,3aH,5aH,5bH,6H,7H,9H,10H,11H,12H,13H,14H,15H,16aH,16bH-as-indaceno[3,2-d]oxacyclododecane-7,15-dione
9. spinosyn 4'-O-methyltransferase (rxn40570): S-Adenosyl-L-methionine + (2R,3aS,5aR,5bS,9S,13S,14R,16aS,16bR)-9-ethyl-13-hydroxy-2-{[(3R,4R,5S,6S)-5-hydroxy-3,4-dimethoxy-6-methyloxan-2-yl]oxy}-14-methyl-1H,2H,3H,3aH,5aH,5bH,6H,7H,9H,10H,11H,12H,13H,14H,15H,16aH,16bH-as-indaceno[3,2-d]oxacyclododecane-7,15-dione <=> S-Adenosyl-homocysteine + H+ + (2R,3aS,5aR,5bS,9S,13S,14R,16aS,16bR)-9-ethyl-13-hydroxy-14-methyl-2-{[(3R,4R,5S,6S)-3,4,5-trimethoxy-6-methyloxan-2-yl]oxy}-1H,2H,3H,3aH,5aH,5bH,6H,7H,9H,10H,11H,12H,13H,14H,15H,16aH,16bH-as-indaceno[3,2-d]oxacyclododecane-7,15-dione
10. unnamed reaction (rxn47377): dTDP-D-forosamine + (2R,3aS,5aR,5bS,9S,13S,14R,16aS,16bR)-9-ethyl-13-hydroxy-14-methyl-2-{[(3R,4R,5S,6S)-3,4,5-trimethoxy-6-methyloxan-2-yl]oxy}-1H,2H,3H,3aH,5aH,5bH,6H,7H,9H,10H,11H,12H,13H,14H,15H,16aH,16bH-as-indaceno[3,2-d]oxacyclododecane-7,15-dione <=> H+ + dTDP + Spinosyn A. dG'0 -4.8 +/- 0.7 kcal/mol (eQuilibrator)

Classes: Secondary Metabolite Biosynthesis